Curated chemical-gene interactions, Comparative Toxicogenomics Database
Organism: Homo sapiens

Interactions in context:
- CYP2D6 protein results in increased metabolism of the compound (PMID 11907490)
- the compound inhibits the reaction [SLC22A2 protein results in increased uptake of 4-(4-dimethylaminostyryl)-1-methylpyridinium] (PMID 21599003)

Compound: Sparteine (MeSH D013034)
